Caption: The nascent apoB100 polypeptide becomes associated with lipids transferred by MTP during its translocation across the ER membrane. When there is an insufficient level of either lipid synthesis or MTP activity, much of apoB100 gets shunted to the ERAD/proteasome pathway. The immature VLDL particles (pre-VLDL) are transported in vesicles to the Golgi, where they either 1) complete their maturation to fully lipidated VLDL particles, or 2) VLDL particles that fail to normally mature (because of metabolic circumstances, such as treatment with fish oils or insulin) get shunted from the Golgi to autophagosomes, which eventually fuse with lysosomes as part of autophagy. There is yet another opportunity to “intercept” VLDL particles before they enter the systemic circulation- namely at the cell surface through interactions with either LDL receptors or HSPGs, in a re-uptake process.MTP, microsomal triglyceride transfer protein; PDI, protein disulfide isomerase; PERPP, post-ER, pre-secretory proteolysis; TG, triglyceride; VLDL, very low density lipoproteins.
Paper: The regression of atherosclerosis- the journey from the liver to the plaque and back. Edward A. Fisher. Arterioscler Thromb Vasc Biol. ;36(2):226-235. PMC4732981, F1
Pathway figure: The regression of atherosclerosis- the journey from the liver to the plaque and back
